3-aci-nitropropanoate oxidase
Rhea reaction RHEA:22372

Enzyme classification: EC 1.7.3.5, 3-aci-nitropropanoate oxidase
Equation: propionate 3-nitronate + O2 + H2O = 3-oxopropanoate + nitrite + H2O2 + H(+)
Left side:
- propionate 3-nitronate [3-aci-nitropropanoate]: CHEBI:136067; formula C3H4NO4, charge -1; SMILES O=C([O-])CC=[N+]([O-])O
- O2 [dioxygen]: CHEBI:15379; formula O2, charge 0; SMILES O=O
- H2O [water]: CHEBI:15377; formula H2O, charge 0; SMILES O
Right side:
- 3-oxopropanoate: CHEBI:33190; formula C3H3O3, charge -1; SMILES O=CCC(=O)[O-]
- nitrite: CHEBI:16301; formula NO2, charge -1; SMILES O=N[O-]
- H2O2 [hydrogen peroxide]: CHEBI:16240; formula H2O2, charge 0; SMILES OO
- H(+) [hydron]: CHEBI:15378; formula H, charge 1; SMILES [H+]
Reaction SMILES (left to right): O=C([O-])CC=[N+]([O-])O.O=O.[H]O[H]>>[H]C(=O)CC(=O)[O-].O=N[O-].[H]OO[H].[H+]
Status: approved, chemically balanced.
Gene Ontology function: GO:0047557 3-aci-nitropropanoate oxidase activity
Cross-references: MetaCyc 3-ACI-NITROPROPANOATE-OXIDASE-RXN; KEGG R01609

Literature: PMID:3667582
